Reaction: malonyl-CoA:anthocyanidin-3-O-beta-D-glucoside 6''-O-malonyltransferase
KEGG reaction R07938

Equation:
Delphinidin 3-O-glucoside + Malonyl-CoA <=> Delphinidin 3-O-(6''-O-malonyl)-beta-D-glucoside + CoA

Compounds:
  CoA (C00010, C21H36N7O16P3S)
  Malonyl-CoA (C00083, C24H38N7O19P3S)
  Delphinidin 3-O-glucoside (C12138, C21H21O12)
  Delphinidin 3-O-(6''-O-malonyl)-beta-D-glucoside (C16301, C24H23O15)

Substrate-product pairs:
  CoA / Malonyl-CoA (RC00004)
  Delphinidin 3-O-glucoside / Delphinidin 3-O-(6''-O-malonyl)-beta-D-glucoside (RC00041)

Pathways:
  Anthocyanin biosynthesis (map00942)

Enzymes:
  anthocyanin 6''-O-malonyltransferase (EC 2.3.1.171)

Orthologs:
  anthocyanin 3-O-glucoside-6''-O-malonyltransferase (3MaT1, K12931)
